One subsystem of Staphylococcus aureus N315 (BioModels MODEL2007150001), a genome-scale metabolic model of Staphylococcus aureus: 1 reaction.
The model assigns no subsystems; reactions are grouped by the KEGG pathway of their KEGG reaction, so a group may be only a fragment of its pathway.

1. dTDPglucose 4,6-hydro-lyase, EC 4.2.1.46
   dTDP-glucose <=> dTDP-4-oxo-6-deoxy-D-glucose + H2O  (cytosol)

Subsystem: Biosynthesis of vancomycin group antibiotics